MRPL50: pathway-derived functional interactions
Reactome functional interaction network. Organism: Homo sapiens.

- MRPL50 is acted on by [catalysis, same complex, shared input] AURKAIP1, CHCHD1, DAP3, ERAL1, KGD4, MRPS10, MRPS11, MRPS12, MRPS14, MRPS15, MRPS16, MRPS17, MRPS18A, MRPS18B, MRPS18C, MRPS2, MRPS21, MRPS22, MRPS23, MRPS24, MRPS25, MRPS26, MRPS27, MRPS28, MRPS30, MRPS31, MRPS33, MRPS34, MRPS35, MRPS5, MRPS6, MRPS7, MRPS9, PTCD3.
- MRPL50 is acted on by [catalysis, shared input] MTIF2, MTIF3.
- MRPL50 is functionally linked, without direction, to [same complex, shared input] GFM1, GFM2, MRPL58, MRRF, MTRF1L, TUFM.
- MRPL50 is functionally linked, without direction, to [same complex] GADD45GIP1, MRPL1, MRPL10, MRPL11, MRPL12, MRPL13, MRPL14, MRPL15, MRPL16, MRPL17, MRPL18, MRPL19, MRPL2, MRPL20, MRPL21, MRPL22, MRPL23, MRPL24, MRPL27, MRPL28, MRPL3, MRPL30, MRPL32, MRPL33, MRPL34, MRPL35, MRPL36, MRPL37, MRPL38, MRPL39, MRPL4, MRPL40, MRPL41, MRPL42, MRPL43, MRPL44, MRPL45, MRPL46, MRPL47, MRPL48, MRPL49, MRPL51, MRPL52, MRPL53, MRPL54, MRPL55, MRPL57, MRPL9, OXA1L.